KIF11 (kinesin family member 11)
Signalling relations curated in SPIKE. Organism: Homo sapiens.

- Upstream: ATM regulates (effect not stated) KIF11 by phosphorylation [Matsuoka 2007, PMID 17525332]
- Upstream: AURKA activates (+) KIF11 by phosphorylation [Marumoto 2005, PMID 15630414]
- Interacts with: IKBKE (Y2H) [PMID 14743216, 17145710]